MNXR198301: 5,6,7,8-tetrahydropteridine:NAD+ oxidoreductase

Reaction: NADH (MNXM10) + Dihydropteridine (MNXM1371507) = Tetrahydropteridine (MNXM1371546) + NAD(+) (MNXM8)
Not balanced or not checked.
Compounds:
- NADH (MNXM10; chebi:57945), C21H27N7O14P2, charge -2, SMILES NC(=O)C1=CN([C@@H]2O[C@H](COP(=O)([O-])OP(=O)([O-])OC[C@H]3O[C@@H](N4C=NC5=C4N=CN=C5N)[C@H](O)[C@@H]3O)[C@@H](O)[C@H]2O)C=CC1
- Dihydropteridine (MNXM1371507; seedM:cpd03360), C9H12N5O3*, charge 0, SMILES [*]CC(O)C(O)[C@H]1CNC2=NC(N)=NC(=O)C2=N1
- Tetrahydropteridine (MNXM1371546; seedM:cpd03361), C9H14N5O3*, charge 0, SMILES [*]CC(O)C(O)[C@H]1CNC2=C(N1)C(=O)NC(N)=N2
- NAD(+) (MNXM8; chebi:57540), C21H26N7O14P2, charge -1, SMILES NC(=O)C1=CC=C[N+]([C@@H]2O[C@H](COP(=O)([O-])OP(=O)([O-])OC[C@H]3O[C@@H](N4C=NC5=C4N=CN=C5N)[C@H](O)[C@@H]3O)[C@@H](O)[C@H]2O)=C1
EC numbers: 1.5.1.34 (6,7-dihydropteridine reductase)

The same reaction in each source database:
- ModelSEED rxn05087 (5,6,7,8-tetrahydropteridine:NAD+ oxidoreductase; 5,6,7,8-tetrahydropteridine:NAD(P)+ oxidoreductase; 5,6,7,8-tetrahydropteridine:NAD(P)H+ oxidoreductase; 5,6,7,8-tetrahydropteridine:NADH+ oxidoreductase; 6,7-dihydropteridine reductase; 6,7-dihydropteridine:NAD(P)H oxidoreductase; DHPR; NAD(P)H:6,7-dihydropteridine oxidoreductase; NADH-dihydropteridine reductase; NADPH-dihydropteridine reductase; NADPH-specific dihydropteridine reductase; R07354; dihydropteridine (reduced nicotinamide adenine dinucleotide) reductase; dihydropteridine reductase; dihydropteridine reductase (NADH)): NAD + Tetrahydropteridine = NADH + H+ + Dihydropteridine
